EC 1.1.1.286: isocitrate-homoisocitrate dehydrogenase (BRENDA) (part 2 of 2)

Protein in Thermus thermophilus DSM 7039: hicd (Q72IW9) [Takahashi 2016b]
Natural substrates and products in Thermus thermophilus DSM 7039: homoisocitrate + NAD+ <=> 2-oxoadipate + CO2 + NADH + H+ [Takahashi 2016b]; isocitrate + NAD+ <=> 2-oxoglutarate + CO2 + NADH + H+ [Takahashi 2016b]; in contrast to other homoisicitrate dehydrogenases, the homoisocitrate dehydrogenase from the thermophilic bacterium Thermus thermophilus (TtHICDH) catalyzes the reactions using both homoisocitrate and isocitrate as substrates at similar efficiencies [Takahashi 2016b]
Substrates and products in Thermus thermophilus DSM 7039: dual substrate specificity for homoisocitrate dehydrogenase [Takahashi 2016b]

Protein in Thermococcus kodakarensis KRD1: TK0280 (Q5JFV8) [Shimizu 2017]
Natural substrates and products in Thermococcus kodakarensis KRD1: homoisocitrate + NAD+ -> 2-oxoadipate + CO2 + NADH + H+ [Shimizu 2017]; isocitrate + NAD+ -> 2-oxoglutarate + CO2 + NADH + H+ [Shimizu 2017]
Substrates and products in Thermococcus kodakarensis KRD1: 3-isopropylmalate + NAD+ -> 2-oxoisocaproate + CO2 + NADH + H+ [Shimizu 2017]; residues Thr71 and Ser80 play important roles in the recognition of homoisocitrate and isocitrate while the hydrophobic region consisting of Ile82 and Leu83 is responsible for the recognition of 3-isopropylmalate. Importance of a water-mediated hydrogen bond network for the stabilization of the beta3-alpha4 loop, including the Thr71 residue, with respect to the promiscuity of the substrate specificity of TK0280 [Shimizu 2017]

Protein in Thermus thermophilus HB27 / ATCC BAA-163 / DSM 7039: hicd (Q72IW9) (expression in Escherichia coli) [Miyazaki 2003]
Substrates and products in Thermus thermophilus HB27 / ATCC BAA-163 / DSM 7039: homoisocitrate + NAD+ -> ? + NADH [Miyazaki 2003]; isocitrate + NAD+ -> 2-oxoglutarate + CO2 + NADH + H+ (about 20times more efficient than homoisocitrate) [Miyazaki 2003]; no substrate: 3-isopropylmalate [Miyazaki 2003]

Protein in Sulfolobus acidocaldarius MW001: icd (Q4J6C9) [Takahashi 2016a]
Natural substrates and products in Sulfolobus acidocaldarius MW001: homoisocitrate + NADP+ <=> 2-oxoadipate + CO2 + NADPH + H+ [Takahashi 2016a]; isocitrate + NADP+ <=> 2-oxoglutarate + CO2 + NADPH + H+ [Takahashi 2016a]; Saci_2375 exhibits distinct and similar activities for isocitrate and homoisocitrate, but no detectable activity for 3-isopropylmalate. Saci_2375 is a dual function enzyme serving as isocitrate-homoisocitrate dehydrogenase [Takahashi 2016a]

References:
[Miyazaki 2003] Miyazaki, J.; Kobashi, N.; Nishiyama, M.; Yamane, H. Characterization of homoisocitrate dehydrogenase involved in lysine biosynthesis of an extremely thermophilic bacterium, Thermus thermophilus HB27, and evolutionary implication of beta-decarboxylating dehydrogenase (2003), J. Biol. Chem., 278, 1864-1871.
[Takahashi 2016a] Takahashi, K.; Nakanishi, F.; Tomita, T.; Akiyama, N.; Lassak, K.; Albers, S.V.; Kuzuyama, T.; Nishiyama, M. Characterization of two ?-decarboxylating dehydrogenases from Sulfolobus acidocaldarius (2016), Extremophiles, 20, 843-853.
[Takahashi 2016b] Takahashi, K.; Tomita, T.; Kuzuyama, T.; Nishiyama, M. Determinants of dual substrate specificity revealed by the crystal structure of homoisocitrate dehydrogenase from Thermus thermophilus in complex with homoisocitrate-Mg(2+)-NADH (2016), Biochem. Biophys. Res. Commun., 478, 1688-1693.
[Shimizu 2017] Shimizu, T.; Yin, L.; Yoshida, A.; Yokooji, Y.; Hachisuka, S.I.; Sato, T.; Tomita, T.; Nishida, H.; Atomi, H.; Kuzuyama, T.; Nishiyama, M. Structure and function of an ancestral-type beta-decarboxylating dehydrogenase from Thermococcus kodakarensis (2017), Biochem. J., 474, 105-122.